# Usher Syndrome, Type III
Organism: Homo sapiens
Source: DisGeNet, disease

Members (5):
CEP78, CLRN1, HARS1, MYO7A, PCDH15